SsfM4, C-methyltransferase (MITE MITE0000022; uniprot D6MSU6, genpept ADE34484.1)

Organism: Streptomyces sp. SF2575
Cluster: SF2575 (MIBiG BGC0000269)
Cofactors: SAM

Reaction 1: methylation. SsfM4 catalyzes C6-methylation
  NC(=O)c1c(O)cc2cc3cc4cccc(O)c4c(O)c3c(O)c2c1O => Cc1c2cccc(O)c2c(O)c2c(O)c3c(O)c(C(N)=O)c(O)cc3cc12 [intermediate]
  reaction SMARTS: [#7:26]-[#6:24](=[O:25])-[c:16]1[c:17](-[#8:23])[c:18][c:11]2[c:12][c:9]3[c:10][c:1]4[c:2][c:3][c:4][c:5](-[#8:19])[c:6]4[c:7](-[#8:20])[c:8]3[c:13](-[#8:21])[c:14]2[c:15]1-[#8:22]>>[#6]-[c:10]1[c:1]2[c:2][c:3][c:4][c:5](-[#8:19])[c:6]2[c:7](-[#8:20])[c:8]2[c:13](-[#8:21])[c:14]3[c:15](-[#8:22])[c:16](-[#6:24](-[#7:26])=[O:25])[c:17](-[#8:23])[c:18][c:11]3[c:12][c:9]12
  evidence: Knock-out studies; doi:10.1002/anie.201205426, doi:10.1021/ja907852c 

References: doi:10.1002/anie.201205426, doi:10.1021/ja907852c 